Pathway figure: Viral myocarditis: potential defense mechanisms within the cardiomyocyte against virus infection
Paper: Viral myocarditis: potential defense mechanisms within the cardiomyocyte against virus infection. Toshitaka Yajima. Future Microbiol. ;6:551-566. PMC3131135, F2
Text mining of the figure suggests these Homo sapiens genes: CTD, MAVS, IRF3

Caption: The recognition of viral RNA or DNA in the host cytosol activates downstream signaling, resulting in the production of type I IFNs and proinflammatory cytokines to limit viral replication and propagation. While the importance of the MDA-5–MAVS pathway against systemic CVB3 infection has been confirmed, the impact of the pathway on CVB3 infection of the heart and subsequent myocarditis is not fully understood.AdV: Adenovirus; CBV B3: Coxsackievirus B3; CTD: C-terminal domain; DAI: DNA-dependent activator of interferon regulatory factors; EBV: Epstein–Barr virus; EMCV: Encephalomyocarditis virus; HD: DEAD box helicase-like domain; HSV: Herpes simplex virus; JEV: Japanese encephalitis virus; NDV: Newcastle disease virus; RIG-I: Retinoic acid-induced protein-I; SeV: Sendai virus; VSV: Vesicular stomatitis virus.
